References for The Oms66 Porin (Oms66P) Family (TC 1.B.51)

Barcena-Uribarri I., Thein M., Sacher A., Bunikis I., Bonde M., Bergstrom S. and Benz R. (2010). P66 porins are present in both Lyme disease and relapsing fever spirochetes: a comparison of the biophysical properties of P66 porins from six Borrelia species. Biochim Biophys Acta. 1798(6):1197-203.
Bárcena-Uribarri, I., M. Thein, E. Maier, M. Bonde, S. Bergström, and R. Benz. (2013). Use of nonelectrolytes reveals the channel size and oligomeric constitution of the Borrelia burgdorferi P66 porin. PLoS One 8: e78272.
Berry, J., M. Rajaure, T. Pang, and R. Young. (2012). The spanin complex is essential for lambda lysis. J. Bacteriol. 194: 5667-5674.
Curtis, M.W., B.L. Hahn, K. Zhang, C. Li, R.T. Robinson, and J. Coburn. (2018). Characterization of Stress and Innate Immunity Resistance of Wild-Type and Δ. Infect. Immun. 86:.
Fierros, C.H., M.L. Faucillion, B.L. Hahn, P. Anderson, M. Bonde, J.R. Kessler, M.C. Surdel, K.S. Crawford, Y. Gao, J. Zhu, S. Bergström, and J. Coburn. (2024). tolerates alteration to P66 porin function in a murine infectivity model. Front Cell Infect Microbiol 14: 1528456.
Kenedy MR., Luthra A., Anand A., Dunn JP., Radolf JD. and Akins DR. (2014). Structural modeling and physicochemical characterization provide evidence that P66 forms a beta-barrel in the Borrelia burgdorferi outer membrane. J Bacteriol. 196(4):859-72.
Skare, J.T., T.A. Mirzabekov, E.S. Shang, D.R. Blanco, H. Erdjument-Bromage, J. Bunikis, S. Bergström, P. Tempst, B.L. Kagan, J.N. Miller, and M.A. Lovett. (1997). The Oms66 (p66) protein is a Borrelia burgdorferi porin. Infect. Immun. 65: 3654-3661.
Summer, E.J., J. Berry, T.A. Tran, L. Niu, D.K. Struck, and R. Young. (2007). Rz/Rz1 lysis gene equivalents in phages of Gram-negative hosts. J. Mol. Biol. 373: 1098-1112.
Zhang, N. and R. Young. (1999). Complementation and characterization of the nested Rz and Rz1 reading frames in the genome of bacteriophage lambda. Mol. Gen. Genet. 262: 659-667.